Organism: Methylorubrum extorquens (strain CM4 / NCIMB 13688) (Methylobacterium extorquens)

Sub-pathway: alpha-ribazole from 5,6-dimethylbenzimidazole
Step 1 of 2: Nicotinate-nucleotide--dimethylbenzimidazole phosphoribosyltransferase, gene cobT (Mchl_5702), UniProt Q9X7F4, EC 2.4.2.21
  5,6-dimethylbenzimidazole + nicotinate beta-D-ribonucleotide = alpha-ribazole 5'-phosphate + nicotinate + H(+) [RHEA:11196]

Pathway: alpha-ribazole biosynthesis (nucleoside biosynthesis) in Methylorubrum extorquens (strain CM4 / NCIMB 13688) (Methylobacterium extorquens).
